Hypothesized regulatory relationships between TGFB, Tgif1, miR‐18a, and NeuroD during photoreceptor differentiation
The MicroRNA, miR‐18a, Regulates NeuroD and Photoreceptor Differentiation in the Retina of Zebrafish. Scott M. Taylor, et al. Dev Neurobiol. 2019 Feb;79(2):202-219. PMC6351175, F7

Hypothesized regulatory relationships between TGFβ, Tgif1, miR‐18a, and NeuroD during photoreceptor differentiation. Tgif1 functions downstream of Smad2 and Smad3 in the TGFβ signaling pathway (Lenkowski and Raymond, ). As a transcriptional corepressor, Tgif1 negatively regulates the expression of miR‐18a, and miR‐18a suppresses NeuroD protein levels to regulate the timing of photoreceptor differentiation.

Text mining of the figure suggests these Danio rerio genes: smad2, tgif1, mir18a
Text mining of the figure suggests these Homo sapiens genes: SMAD2, SMAD3, TGIF1
Text mining of the figure suggests these Mus musculus genes: Smad2, Smad3, Tgif1
